Organism: Yarrowia lipolytica (strain CLIB 122 / E 150) (Yeast) (Candida lipolytica)

Member: GPI mannosyltransferase 3, gene GPI10 (YALI0D04202g), UniProt Q6CAB8, EC 2.4.1.-
  Location: Endoplasmic reticulum membrane; Multi-pass membrane protein
  Function: Mannosyltransferase involved in glycosylphosphatidylinositol-anchor biosynthesis. Transfers the third mannose to Man2-GlcN-acyl-PI during GPI precursor assembly (By similarity).
Member: Glycosylphosphatidylinositol anchor biosynthesis protein 11, gene GPI11 (YALI0E03960g), UniProt Q6C741
  Location: Endoplasmic reticulum membrane; Multi-pass membrane protein
  Function: Acts in the GPI biosynthetic pathway between GlcNAc-PI synthesis and GPI transfer to protein.
Member: GPI mannosyltransferase 2, gene GPI18 (YALI0F11649g), UniProt Q6C216, EC 2.4.1.-
  Location: Endoplasmic reticulum membrane; Multi-pass membrane protein
  Function: Mannosyltransferase involved in glycosylphosphatidylinositol-anchor biosynthesis. Transfers the second mannose to the glycosylphosphatidylinositol during GPI precursor assembly (By similarity).
Member: GPI-anchored wall transfer protein 1, gene GWT1 (YALI0C23793g), UniProt Q6CAW6, EC 2.3.-.-
  Location: Endoplasmic reticulum membrane; Multi-pass membrane protein
  Function: Probable acetyltransferase, which acetylates the inositol ring of phosphatidylinositol during biosynthesis of GPI-anchor.
Member: GPI ethanolamine phosphate transferase 2, gene LAS21 (YALI0D26235g), UniProt Q6C7Q6, EC 2.-.-.-
  Location: Endoplasmic reticulum membrane; Multi-pass membrane protein
  Function: Ethanolamine phosphate transferase involved in glycosylphosphatidylinositol-anchor biosynthesis. Transfers ethanolamine phosphate to the GPI second mannose (By similarity).
Member: GPI ethanolamine phosphate transferase 1, gene MCD4 (YALI0F20570g), UniProt Q6C0Z3, EC 2.-.-.-
  Location: Endoplasmic reticulum membrane; Multi-pass membrane protein
  Function: Ethanolamine phosphate transferase involved in glycosylphosphatidylinositol-anchor biosynthesis. Transfers ethanolamine phosphate to the first alpha-1,4-linked mannose of the glycosylphosphatidylinositol precursor of GPI-anchor (By similarity).
Member: Protein PBN1, gene PBN1 (YALI0E17391g), UniProt Q6C5K1
  Location: Endoplasmic reticulum membrane; Single-pass type III membrane protein
  Function: Required for proper folding and/or the stability of a subset of proteins in the endoplasmic reticulum. Component of glycosylphosphatidylinositol-mannosyltransferase 1 which transfers the first of the 4 mannoses in the GPI-anchor precursors during GPI-anchor biosynthesis. Probably acts by stabilizing the mannosyltransferase GPI14 (By similarity).
Member: GPI mannosyltransferase 4, gene SMP3 (YALI0C01485g), UniProt Q6CDD0, EC 2.4.1.-
  Location: Endoplasmic reticulum membrane; Multi-pass membrane protein
  Function: Alpha-1,2-mannosyltransferase involved in glycosylphosphatidylinositol-anchor biosynthesis. Transfers a fourth mannose to trimannosyl-GPIs during GPI precursor assembly. The presence of a fourth mannose in GPI is essential in fungi (By similarity).

Pathway: glycosylphosphatidylinositol-anchor biosynthesis (glycolipid biosynthesis) in Yarrowia lipolytica (strain CLIB 122 / E 150) (Yeast) (Candida lipolytica).
